MNXR187847: reaction in the MetaNetX namespace

Reaction: 2 FERRICYTOCHROME-B5 (MNXM726595) + a 1-[(17Z)-hexacos-17-enoyl]-2-acyl-phosphoglycerolipid (MNXM742774) + 2 H2O (WATER) = 2 FERROCYTOCHROME-B5 (MNXM726613) + O2 (MNXM735438) + a 1-hexacosanoyl-2-acyl-phosphoglycerolipid (MNXM742773)
Not balanced or not checked.

The same reaction in each source database:
- ModelSEED rxn48173: O2 + 2 H+ + 2 FERROCYTOCHROME-B5 + CPD-17485 = 2 H2O + 2 FERRICYTOCHROME-B5 + CPD-17486
